Digenea (JP18)
KEGG drug D06792

[Properties]
  Source: Digenea simplex
  Component: alfa-Kainic acid, alpha-Allokainic acid, Peptide, Domoic acid, Arginine, Aspartic acid, Glycine, Glutamic acid, Saccharide, Mucus, Essential oil, Butyric acid, Citric acid, Formic acid, Lactic acid, Succinic acid, Tartaric acid, D-Glyceric acid, alpha-Mannoside, Isoleucine, Histidine, Leucine, Lysine, Phenylalanine, Valine, Proline-glutamic acid, Proline-hydroxyproline-lysine

[Efficacy]
  Anthelmintic

[Classification]
  Classification of Japanese OTC drugs > Agents for digestive organs > 19 Antiparasitics
  Risk category of Japanese OTC drugs > Second-class OTC drugs > Crude drugs > Digenea
  Risk category of Japanese OTC drugs > Third-class OTC drugs > Crude drugs > Digenea
  Traditional Chinese Medicine in Japan > Crude drugs > Drugs for expelling parasites > Anthelmintic drugs
  Crude drugs > Algae > Red algae
  Drugs listed in the Japanese Pharmacopoeia > Crude drugs

[Comment]
  Rhodomelaceae Digenea simplex algae
  Major component: Kainic acid

[Cross-references]
  PubChem: 47208443
